Organism: Homo sapiens

Regulation collected from pathway and interaction resources:
- E2F4 (Transcription factor E2F4) regulates transcription of [this gene product] [HTRIdb; PMID 17531812]
- FOXP3 (Forkhead box protein P3) regulates transcription of [this gene product] [HTRIdb; PMID 20554955]
- Binding partners, no direction known: YIF1A [HINT, HPRD, HuRI, IntAct; PMID 15990086, 26496610, 35271311, 23736259, 32296183]

Intercellular roles and location: intracellular, transmembrane

Target: YIPF5
Identifier: Q969M3
Protein name: Protein YIPF5